One subsystem of Published model iPP668, a genome-scale metabolic model of an organism that the file does not name: 1 reaction.
The model file names no subsystems; reactions are grouped by the subsystem or pathway that their identifiers have in BiGG, VMH, KEGG or MetaCyc, so a group may be only a fragment of its pathway.

reaction | equation | compartment | EC | gene rule | PMID
DCMP deaminase | dcmp + h2o + h ⇌ dump + nh4 | cytoplasm | 3.5.4.12 | - | -

Subsystem: Pyrimidine metabolism